Reaction: D-Glucose 1-phosphate + GDP-L-galactose <-> GDP-D-glucose + L-Galactose 1-phosphate (SABIO-RK)
MetaNetX Reaction: MNXR131260

Arabidopsis thaliana: Nucleotidyltransferases (EC 2.7.7).
  GDP-L-galactose + D-Glucose 1-phosphate => GDP-D-glucose + L-Galactose 1-phosphate; rate law Michaelis-Menten; recombinant; pH 7.5, 26 °C; Vmax 4.333e-05 mol s^-1 g^-1, concentration(D-Glucose 1-phosphate) 0 to 0.02 M, concentration(GDP-L-galactose) 2.5e-05 M, Km(D-Glucose 1-phosphate) 0.026 M
Arabidopsis thaliana: Nucleotidyltransferases (EC 2.7.7). Source: A second GDP-L-galactose phosphorylase in arabidopsis en route to vitamin C. Covalent intermediate and substrate requirements for the conserved reaction (PMID 18463094).
  GDP-L-galactose + D-Glucose 1-phosphate => GDP-D-glucose + L-Galactose 1-phosphate; rate law Michaelis-Menten; pH 7.5, 26 °C; Km(D-Glucose 1-phosphate) 0.018 ± 0.002 M, Vmax 4.667e-09 ± 5e-10 mol s^-1 g^-1, concentration(GDP-L-galactose) 2.5e-05 M, concentration(D-Glucose 1-phosphate) 0 to 0.04 M
Arabidopsis thaliana: Nucleotidyltransferases (EC 2.7.7), VTC5 (Q9FLP9). Source: A second GDP-L-galactose phosphorylase in arabidopsis en route to vitamin C. Covalent intermediate and substrate requirements for the conserved reaction (PMID 18463094).
  D-Glucose 1-phosphate + GDP-L-galactose => GDP-D-glucose + L-Galactose 1-phosphate; rate law Michaelis-Menten; recombinant; pH 7.5, 26 °C; Vmax 4e-05 mol s^-1 g^-1, concentration(GDP-L-galactose) 2.5e-05 M, Km(D-Glucose 1-phosphate) 0.0068 M, concentration(D-Glucose 1-phosphate) 0 to 0.02 M
Brassica rapa: Nucleotidyltransferases (EC 2.7.7). Source: A second GDP-L-galactose phosphorylase in arabidopsis en route to vitamin C. Covalent intermediate and substrate requirements for the conserved reaction (PMID 18463094).
  GDP-L-galactose + D-Glucose 1-phosphate => L-Galactose 1-phosphate + GDP-D-glucose; tissue leaf; rate law Michaelis-Menten; pH 7.5, 26 °C; Vmax 1.65e-08 ± 1.833e-09 mol s^-1 g^-1, concentration(D-Glucose 1-phosphate) 0 to 0.04 M, Km(D-Glucose 1-phosphate) 0.013 ± 0.001 M, concentration(GDP-L-galactose) 2.5e-05 M